Proposed pathway for l-Pro-B and d-Pro-B catabolism based on the genome neighborhood contexts in P
Prediction and Biochemical Demonstration of a Catabolic Pathway for the Osmoprotectant Proline Betaine. Ritesh Kumar, et al. mBio. 2014 Jan-Feb;5(1):e00933-13. PMC3950512, F4

Proposed pathway for l-Pro-B and d-Pro-B catabolism based on the genome neighborhood contexts in P. bermudensis, P. denitrificans, and R. sphaeroides. The interconversion of l-Pro-B and d-Pro-B is catalyzed by HpbD; l-Pro-B undergoes two N demethylations to l-Pro; and finally, l-Pro oxidation is catalyzed by a bifunctional enzyme PutA to give l-glutamate, which is readily deaminated to ammonia plus 2-ketoglutarate, the citric acid cycle intermediate.
